IRX5: pathway-derived functional interactions
Reactome functional interaction network. Organism: Homo sapiens.

IRX5 is acted on by [expression control] CTBP2.